RHEA:56528: tryptophan 6-halogenase

Enzyme classification: EC 1.14.19.59, tryptophan 6-halogenase
Equation: D-tryptophan + FADH2 + chloride + O2 = 6-chloro-D-tryptophan + FAD + 2 H2O
Left side:
- D-tryptophan [D-tryptophan zwitterion]: CHEBI:57719; formula C11H12N2O2, charge 0; SMILES [NH3+][C@H](Cc1c[nH]c2ccccc12)C(=O)[O-]
- FADH2 [FADH2(2−)]: CHEBI:58307; formula C27H33N9O15P2, charge -2; SMILES Cc1cc2c(cc1C)N(C[C@H](O)[C@H](O)[C@H](O)COP(=O)([O-])OP(=O)([O-])OC[C@H]1O[C@@H](n3cnc4c(N)ncnc43)[C@H](O)[C@@H]1O)c1[nH]c(=O)[nH]c(=O)c1N2
- chloride: CHEBI:17996; formula Cl, charge -1; SMILES [Cl-]
- O2 [dioxygen]: CHEBI:15379; formula O2, charge 0; SMILES O=O
Right side:
- 6-chloro-D-tryptophan [6-chloro-D-tryptophan zwitterion]: CHEBI:140509; formula C11H11ClN2O2, charge 0; SMILES [NH3+][C@H](Cc1c[nH]c2cc(Cl)ccc12)C(=O)[O-]
- FAD [FAD(3−)]: CHEBI:57692; formula C27H30N9O15P2, charge -3; SMILES Cc1cc2nc3c(=O)[n-]c(=O)nc-3n(C[C@H](O)[C@H](O)[C@H](O)COP(=O)([O-])OP(=O)([O-])OC[C@H]3O[C@@H](n4cnc5c(N)ncnc54)[C@H](O)[C@@H]3O)c2cc1C
- 2 x H2O [water]: CHEBI:15377; formula H2O, charge 0; SMILES O
Reaction SMILES (left to right): [NH3+][C@H](CC1=CNC2=C1C=CC=C2)C(=O)[O-].CC1=CC2=C(C=C1C)N(C[C@H](O)[C@H](O)[C@H](O)COP(=O)([O-])OP(=O)([O-])OC[C@H]1O[C@@H](N3C=NC4=C3N=CN=C4N)[C@H](O)[C@@H]1O)C1=C(N2)C(=O)NC(=O)N1.[Cl-].O=O>>[NH3+][C@H](CC1=CNC2=C1C=CC(Cl)=C2)C(=O)[O-].CC1=CC2=C(C=C1C)N(C[C@H](O)[C@H](O)[C@H](O)COP(=O)([O-])OP(=O)([O-])OC[C@H]1O[C@@H](N3C=NC4=C3N=CN=C4N)[C@H](O)[C@@H]1O)C1=NC(=O)[N-]C(=O)C1=N2.[H]O[H].[H]O[H]
Status: approved, chemically balanced.
Cross-references: MetaCyc RXN-19634; KEGG R12033

Enzymes curated in Swiss-Prot (2 proteins, 2 organisms):
- Streptomyces albogriseolus: thaL, Tryptophan 6-halogenase ThaL (A1E280; experimental; PMID:33465708)
- Streptomyces toxytricini (Actinomyces toxytricini): sttH, Tryptophan 6-halogenase SttH (E9P162; experimental; PMID:21424165)

Literature: PMID:21424165, PMID:24692213, PMID:26840773
